A biochemical reaction

Equation:
ATP + 3-{[(2E)-4-Amino-4-oxobut-2-enoyl]amino}-L-alanine + L-Leucine <=> ADP + Orthophosphate + Dapdiamide C

Compounds:
* ATP (C00002, C10H16N5O13P3)
* ADP (C00008, C10H15N5O10P2)
* Orthophosphate (C00009, H3PO4)
* L-Leucine (C00123, C6H13NO2)
* Dapdiamide C (C20964, C13H22N4O5)
* 3-{[(2E)-4-Amino-4-oxobut-2-enoyl]amino}-L-alanine (C20966, C7H11N3O4)

Substrate-product pairs:
* L-Leucine / Dapdiamide C (RC00064)
* Dapdiamide C / 3-{[(2E)-4-Amino-4-oxobut-2-enoyl]amino}-L-alanine (RC00141)

Pathways:
* Biosynthesis of various antibiotics (map00998)
* Metabolic pathways (map01100)
* Biosynthesis of secondary metabolites (map01110)

Modules:
* Dapdiamides biosynthesis, L-2,3-diaminopropanoate => dapdiamide A/B/C (M00904)

The reaction described above: 3-{[(2E)-4-amino-4-oxobut-2-enoyl]amino}-L-alanine:L-leucine ligase (ADP-forming)
KEGG reaction R10944

Enzymes:
* dapdiamide synthase (EC 6.3.2.47)

Orthologs:
* dapdiamide synthase (ddaF, K22114)

Cross-references:
* RHEA: 44355
